A KEGG ortholog group

Functional classification
- KEGG Orthology (KO) > Brite Hierarchies > Protein families: genetic information processing > Ubiquitin system
- Ubiquitin system > Ubiquitin ligases (E3) > Multi subunit type E3 > Cul3 complex > Adoptor and target recognizing subunit (BTB)

The ortholog described above: kelch-like protein 23
KEGG ortholog K10460
Symbol: KLHL23

Genes in model organisms
- Homo sapiens (human): PHOSPHO2-KLHL23, KLHL23
- Mus musculus (house mouse): Klhl23
- Rattus norvegicus (rat): Klhl23
- Danio rerio (zebrafish): klhl23

References
- Choi ES et al. Overexpression of KLHL23 protein from read-through transcription of PHOSPHO2-KLHL23 in gastric cancer increases cell proliferation. FEBS Open Bio 6:1155-1164 (2016) doi:10.1002/2211-5463.12136
